Reaction: (2E)-geranyl diphosphate (MNXM100) + (S)-S-adenosyl-L-methionine (MNXM1363766) = S-adenosyl-L-homocysteine (MNXM1102167) + H(+) (MNXM1) + (E)-2-methylgeranyl diphosphate (MNXM3126)
Mass and charge balanced.
Compounds:
- (2E)-geranyl diphosphate (MNXM100; chebi:58057), C10H17O7P2, charge -3, SMILES CC(C)=CCC/C(C)=C/COP(=O)([O-])OP(=O)([O-])[O-]
- (S)-S-adenosyl-L-methionine (MNXM1363766; chebi:142094), C15H23N6O5S, charge 1, SMILES C[S@@+](CC[C@H]([NH3+])C(=O)[O-])C[C@H]1O[C@@H](N2C=NC3=C2N=CN=C3N)[C@H](O)[C@@H]1O
- S-adenosyl-L-homocysteine (MNXM1102167; chebi:57856), C14H20N6O5S, charge 0, SMILES NC1=NC=NC2=C1N=CN2[C@@H]1O[C@H](CSCC[C@H]([NH3+])C(=O)[O-])[C@@H](O)[C@H]1O
- H(+) (MNXM1; mnx:PROTON), H, charge 1, SMILES [H+]
- (E)-2-methylgeranyl diphosphate (MNXM3126; chebi:61984), C11H19O7P2, charge -3, SMILES CC(C)=CCC/C(C)=C(\C)COP(=O)([O-])OP(=O)([O-])[O-]

The same reaction in each source database:
- SABIO-RK: S-Adenosyl-L-methionine + Geranyl diphosphate = S-Adenosyl-L-homocysteine + (E)-2-Methylgeranyl diphosphate

Names: geranyl diphosphate 2-C-methyltransferase
EC numbers: 2.1.1.255 (geranyl diphosphate 2-C-methyltransferase)
Source identifiers: SABIO-RK 14860
MetaNetX MNXR196295
